Regulator: nociceptin
Type: small molecule
Organism: Homo sapiens
Identifier: CHEBI:80266

Targets:
1. nociceptin (small molecule) up-regulates the activity of OPRL1 by chemical activation. PMID 31160049